Reaction: ITP + oxaloacetate = IDP + CO2 + phosphoenolpyruvate
Mass and charge balanced.
Compounds:
- ITP (MNXM1103428; chebi:61402), C10H11N4O14P3, charge -4, SMILES O=C1NC=NC2=C1N=CN2[C@@H]1O[C@H](COP(=O)([O-])OP(=O)([O-])OP(=O)([O-])[O-])[C@@H](O)[C@H]1O
- oxaloacetate (MNXM46; chebi:16452), C4H2O5, charge -2, SMILES O=C([O-])CC(=O)C(=O)[O-]
- IDP (MNXM1104559; chebi:58280), C10H11N4O11P2, charge -3, SMILES O=C1NC=NC2=C1N=CN2[C@@H]1O[C@H](COP(=O)([O-])OP(=O)([O-])[O-])[C@@H](O)[C@H]1O
- CO2 (MNXM13; chebi:16526), CO2, charge 0, SMILES O=C=O
- phosphoenolpyruvate (MNXM73; chebi:58702), C3H2O6P, charge -3, SMILES C=C(OP(=O)([O-])[O-])C(=O)[O-]

The same reaction in each source database:
- BiGG: CO2 CO2 + IDP C10H11N4O11P2 + Phosphoenolpyruvate = ITP C10H11N4O14P3 + Oxaloacetate
- KEGG: ITP + Oxaloacetate <=> IDP + Phosphoenolpyruvate + CO2
- MetaCyc: oxaloacetate + ITP <=> CO2 + phosphoenolpyruvate + IDP
- Rhea: ITP + oxaloacetate = IDP + phosphoenolpyruvate + CO2
- SABIO-RK: ITP + Oxaloacetate = Phosphoenolpyruvate + CO2 + IDP
- ModelSEED: Oxaloacetate + ITP = CO2 + Phosphoenolpyruvate + IDP
- VMH: Oxaloacetate + ITP(3-) => Carbon dioxide + Phosphoenolpyruvate + IDP(3-)

Names: ITP:oxaloacetate carboxy-lyase (adding ITP; phosphoenolpyruvate-forming); ITP:oxaloacetate carboxy-lyase (transphosphorylating); ITP:oxaloacetate carboxy-lyase (adding ITP; R00726; phosphoenolpyruvate-forming); phosphoenolpyruvate carboxykinase (GTP); phosphoenolpyruvate carboxykinase (ATP)
EC numbers: 4.1.1.32 (phosphoenolpyruvate carboxykinase (GTP)); 4.1.1.49 (phosphoenolpyruvate carboxykinase (ATP))
Source identifiers: BiGG ITPOXAL, KEGG R00726, MetaCyc RXN-12481, Rhea 64864, SABIO-RK 583, ModelSEED rxn00519, VMH OAACL, VMH OAACLi
MetaNetX MNXR189929
